Reaction: Diacylglycerol(plasmodium,C18:0,C20:4) [side 1] = Diacylglycerol(plasmodium,C18:0,C20:4) [side 2]
Mass and charge balanced. Transport between compartments.

The same reaction in each source database:
- BiGG: Diacylglycerol(plasmodium,C18:0,C20:4) [Golgi] = Diacylglycerol(plasmodium,C18:0,C20:4) [cytosol]

Names: Dagpf180204tg

Source identifiers: BiGG dag_pf_18_0_20_4tg
MetaNetX MNXR163310
